signal peptide peptidase-like 2C
KEGG ortholog K14212
Symbol: SPPL2C, IMP5
EC: 3.4.23.-

[Functional classification]
  KEGG Orthology (KO) > Brite Hierarchies > Protein families: metabolism > Peptidases and inhibitors
  Peptidases and inhibitors > Aspartic peptidases > Family A22: presenilin family

[Genes in model organisms]
  Homo sapiens (human): SPPL2C
  Mus musculus (house mouse): Sppl2c
  Rattus norvegicus (rat): Sppl2c

[References]
  Friedmann E et al. Consensus analysis of signal peptide peptidase and homologous human aspartic proteases reveals opposite topology of catalytic domains compared with presenilins. J Biol Chem 279:50790-8 (2004) PMID:15385547
